Relations of Homo sapiens EHMT2 in Recon X, through Pathway Commons
The pairs below are inferred automatically from reactions and complexes. Any citations are for those, not for the pair itself.

EHMT2 catalyses a step that follows the step catalysed by DOT1L [PMID 14765126]; EHMT1 [PMID 14765126]; KMT5A [PMID 14765126]; SETD7 [PMID 14765126]; SETDB1 [PMID 14765126]; SETDB2 [PMID 14765126]; SUV39H1 [PMID 14765126]; SUV39H2 [PMID 14765126].
EHMT2 catalyses a step that precedes the step catalysed by DOT1L [PMID 14765126]; EHMT1 [PMID 14765126]; KMT5A [PMID 14765126]; SETD7 [PMID 14765126]; SETDB1 [PMID 14765126]; SETDB2 [PMID 14765126]; SUV39H1 [PMID 14765126]; SUV39H2 [PMID 14765126].
EHMT2 controls consumption of Peptidyl-L-lysine [PMID 14765126]; Protein N6,N6-dimethyl-L-lysine [PMID 14765126]; S-adenosyl-L-methionine [PMID 14765126].
EHMT2 controls production of Protein N6,N6,N6-trimethyl-L-lysine [PMID 14765126]; Protein N6,N6-dimethyl-L-lysine [PMID 14765126]; S-adenosyl-L-homocysteine [PMID 14765126].